One subsystem of iSFV_1184, a genome-scale metabolic model of Shigella flexneri 5 str. 8401: 22 reactions and 32 genes.

1. Enolase, EC 4.2.1.11
   D-Glycerate 2-phosphate ⇌ H2O + Phosphoenolpyruvate  (cytosol)
   Genes: eno [SFV_2676]
   Rhea 10166, 10165; KEGG R00658; MetaNetX MNXR97932

2. Pyruvate kinase, EC 2.7.1.40
   ADP + H+ + Phosphoenolpyruvate → ATP + Pyruvate  (cytosol)
   Genes: pykA [SFV_1856] or pykF [SFV_1699]
   Rhea 18160, 18159; KEGG R00200; MetaNetX MNXR103371

3. Pyruvate dehydrogenase, EC 1.8.1.4, 1.2.1.51, 1.2.4.1, 2.3.1.12
   CoA + NAD+ + Pyruvate → Acetyl-CoA + CO2 + NADH  (cytosol)
   Genes: aceE [SFV_0105] and aceF [SFV_0106] and lpdA [SFV_0107]
   Rhea 28043, 28045; KEGG R00209; MetaNetX MNXR102425

4. Phosphoenolpyruvate synthase, EC 2.7.9.2
   ATP + H2O + Pyruvate → AMP + 2 H+ + Phosphoenolpyruvate + Phosphate  (cytosol)
   Genes: ppsA [SFV_1522]
   Rhea 11364, 11367; KEGG R00199; MetaNetX MNXR103140

5. Glucose-1-phosphatase, EC 3.1.3.10
   D-Glucose 1-phosphate + H2O → D-Glucose + Phosphate  (periplasm)
   Genes: agp [SFV_1014]
   Rhea 19933, 19936; KEGG R00304; MetaNetX MNXR99844

6. Phosphoglycerate mutase, EC 5.4.2.1, 5.4.2.11, 5.4.2.12
   D-Glycerate 2-phosphate ⇌ 3-Phospho-D-glycerate  (cytosol)
   Genes: yibO [SFV_3917] or gpmB [SFV_4429] or gpmA [SFV_0585]
   Rhea 15902, 15903; KEGG R01518; MetaNetX MNXR102547

7. Phosphoglycerate kinase, EC 2.7.2.3
   3-Phospho-D-glycerate + ATP ⇌ 3-Phospho-D-glyceroyl phosphate + ADP  (cytosol)
   Genes: pgk [SFV_2972]
   Rhea 14801, 14804; KEGG R01512; MetaNetX MNXR102538

8. Glyceraldehyde-3-phosphate dehydrogenase, EC 1.2.1.12, 1.2.1.59
   Glyceraldehyde 3-phosphate + NAD+ + Phosphate ⇌ 3-Phospho-D-glyceroyl phosphate + H+ + NADH  (cytosol)
   Genes: gapA [SFV_1436]
   Rhea 10303, 10300; KEGG R01061; MetaNetX MNXR100040

9. Fructose 6-phosphate aldolase, EC 4.1.2
   D-Fructose 6-phosphate ⇌ Dihydroxyacetone + Glyceraldehyde 3-phosphate  (cytosol)
   Genes: mipB [SFV_0808] or fsaB
   Rhea 28002, 28003; MetaNetX MNXR99075

10. Fructose-bisphosphate aldolase, EC 4.1.2.13
   D-Fructose 1,6-bisphosphate ⇌ Dihydroxyacetone phosphate + Glyceraldehyde 3-phosphate  (cytosol)
   Genes: SFV_2152 or SFV_1442 or fba [SFV_2971]
   Rhea 14729, 14732; KEGG R01068; MetaNetX MNXR99459

11. Triose-phosphate isomerase, EC 5.3.1.1
   Dihydroxyacetone phosphate ⇌ Glyceraldehyde 3-phosphate  (cytosol)
   Genes: tpiA [SFV_3575]
   Rhea 18587, 18588; KEGG R01015; MetaNetX MNXR104918

12. Fructose-bisphosphatase, EC 3.1.3.11
   D-Fructose 1,6-bisphosphate + H2O → D-Fructose 6-phosphate + Phosphate  (cytosol)
   Genes: glpX [SFV_3996] or fbp [SFV_4259] or yggF [SFV_2982]
   Rhea 11067, 11065; MetaNetX MNXR99465

13. Phosphofructokinase, EC 2.7.1.11
   ATP + D-Fructose 6-phosphate → ADP + D-Fructose 1,6-bisphosphate + H+  (cytosol)
   Genes: pfkA [SFV_3578] or pfkB [SFV_1498]
   Rhea 16111, 16109; MetaNetX MNXR102507

14. Glucose-6-phosphate isomerase, EC 5.3.1.9
   D-Glucose 6-phosphate ⇌ D-Fructose 6-phosphate  (cytosol)
   Genes: pgi [SFV_4188]
   MetaNetX MNXR102535

15. Glucose-6-phosphate phosphatase, EC 3.1.3.9, 3.1.3.58
   D-Glucose 6-phosphate + H2O → D-Glucose + Phosphate  (cytosol)
   Genes: SFV_0805
   Rhea 16691, 16689; KEGG R00303; MetaNetX MNXR99912

16. Hexokinase (D-glucose:ATP), EC 2.7.1.1, 2.7.1.2
   ATP + D-Glucose → ADP + D-Glucose 6-phosphate + H+  (cytosol)
   Genes: glk [SFV_2446]
   Rhea 17827, 17828; KEGG R00299; MetaNetX MNXR100612

17. Glycogen synthase (ADPGlc), EC 2.4.1.21
   ADPglucose → ADP + Glycogen + H+  (cytosol)
   Genes: glgA [SFV_3438]
   MetaNetX MNXR100223

18. 1,4-alpha-glucan branching enzyme (glycogen -> bglycogen), EC 2.4.1.18
   Glycogen → Branching glycogen  (cytosol)
   Genes: glgB [SFV_3441]
   MetaNetX MNXR100155

19. Glycogen debranching enzyme (bglycogen -> glycogen), EC 2.4.1.18
   Branching glycogen → Glycogen  (cytosol)
   Genes: glgX [SFV_3440]
   MetaNetX MNXR100155

20. Glycogen phosphorylase
   Glycogen + Phosphate → D-Glucose 1-phosphate  (cytosol)
   Genes: malP [SFV_3425]
   MetaNetX MNXR100214

21. Glucose-1-phosphate adenylyltransferase, EC 2.7.7.27
   ATP + D-Glucose 1-phosphate + H+ → ADPglucose + Diphosphate  (cytosol)
   Genes: glgC [SFV_3439]
   Rhea 12122, 12121; KEGG R00948; MetaNetX MNXR100243

22. Glycogen phosphorylase, EC 2.4.1.1
   Branching glycogen + Phosphate → D-Glucose 1-phosphate  (cytosol)
   Genes: malP [SFV_3425]
   MetaNetX MNXR100215

Subsystem: Glycolysis/Gluconeogenesis